Homovanillic Acid
Drosophila melanogaster, Comparative Toxicogenomics Database, MeSH D006719

Effects on cell and tissue processes:
- [Curcumin analog inhibits the reaction [Rotenone results in increased dopamine catabolic process]] which results in decreased abundance of Homovanillic Acid, in Tissues (PMID 27535828)
- [Curcumin inhibits the reaction [Rotenone results in increased dopamine catabolic process]] which results in decreased abundance of Homovanillic Acid, in Tissues (PMID 27535828)
- [Rotenone results in increased dopamine catabolic process] which results in decreased abundance of Homovanillic Acid, in Tissues (PMID 27535828)
